# KCNA2 protein (gene KCNA2, UniProt A6H7J0, BMDBP02606)

Organism: Bos taurus
Type: enzyme
General function: Inorganic ion transport and metabolism

## Associated metabolites
Potassium